Starch, chlorophyll and plant hormone pathway genes in P. qamdoensis under color film treatments
Transcriptome Reveals Growth Responses of Populus qamdoensis Under Blue and Green Films. Xiaolin Zhang, et al. Biology (Basel). 2025 Dec;14(12). PMC12729635, F8

Pathway analysis of P. qamdoensis under different color film treatments. (a) starch and sucrose metabolism pathway. (b) porphyrin and chlorophyll metabolism pathway. (c) plant hormone signal transduction pathway. The heatmaps show FPKM values of the DEGs. The rows of the heatmap represent different DEGs, the columns represent gene expression levels under different treatment conditions, and the color scale denotes the expression levels, which are in the order of WF, GF, and BF from left to right
